NAD(+) biosynthesis in Clostridium botulinum (strain Loch Maree / Type A3)

Class: Cofactor biosynthesis

Sub-pathway: deamido-NAD(+) from nicotinate D-ribonucleotide
Step 1 of 1: Probable nicotinate-nucleotide adenylyltransferase, gene nadD (CLK_2368), UniProt B1KZR1, EC 2.7.7.18
  nicotinate beta-D-ribonucleotide + ATP + H(+) = deamido-NAD(+) + diphosphate [RHEA:22860]
  Evidence for the pathway: by sequence model
